L-arginine biosynthesis in Thiobacillus denitrificans (strain ATCC 25259 / T1)

Class: Amino-acid biosynthesis

Sub-pathway: L-arginine from L-ornithine and carbamoyl phosphate
Step 2 of 3: Argininosuccinate synthase, gene argG (Tbd_1849), UniProt Q3SHT1, EC 6.3.4.5
  L-citrulline + L-aspartate + ATP = 2-(N(omega)-L-arginino)succinate + AMP + diphosphate + H(+) [RHEA:10932]
  Location: Cytoplasm
  Evidence for the pathway: by sequence model
Step 3 of 3: Argininosuccinate lyase, gene argH (Tbd_0229), UniProt Q3SM68, EC 4.3.2.1
  2-(N(omega)-L-arginino)succinate = fumarate + L-arginine [RHEA:24020]
  Location: Cytoplasm
  Evidence for the pathway: by sequence model

Sub-pathway: L-ornithine and N-acetyl-L-glutamate from L-glutamate and N(2)-acetyl-L-ornithine (cyclic)
Step 1 of 1: Arginine biosynthesis bifunctional protein ArgJ, gene argJ (Tbd_0029), UniProt Q3SMQ9, EC 2.3.1.35, 2.3.1.1
  N(2)-acetyl-L-ornithine + L-glutamate = N-acetyl-L-glutamate + L-ornithine [RHEA:15349]
  L-glutamate + acetyl-CoA = N-acetyl-L-glutamate + CoA + H(+) [RHEA:24292]
  Location: Cytoplasm
  Evidence for the pathway: by sequence model

Sub-pathway: N(2)-acetyl-L-ornithine from L-glutamate
Step 1 of 4: Arginine biosynthesis bifunctional protein ArgJ, gene argJ (Tbd_0029), UniProt Q3SMQ9, EC 2.3.1.35, 2.3.1.1
  N(2)-acetyl-L-ornithine + L-glutamate = N-acetyl-L-glutamate + L-ornithine [RHEA:15349]
  L-glutamate + acetyl-CoA = N-acetyl-L-glutamate + CoA + H(+) [RHEA:24292]
  Location: Cytoplasm
  Function: Catalyzes two activities which are involved in the cyclic version of arginine biosynthesis: the synthesis of N-acetylglutamate from glutamate and acetyl-CoA as the acetyl donor, and of ornithine by transacetylation between N(2)-acetylornithine and glutamate.
  Evidence for the pathway: by sequence model
Step 2 of 4: Acetylglutamate kinase, gene argB (Tbd_2686), UniProt Q3SFH1, EC 2.7.2.8
  N-acetyl-L-glutamate + ATP = N-acetyl-L-glutamyl 5-phosphate + ADP [RHEA:14629]
  Location: Cytoplasm
  Evidence for the pathway: by sequence model
Step 3 of 4: N-acetyl-gamma-glutamyl-phosphate reductase, gene argC (Tbd_0455), UniProt Q3SF19, EC 1.2.1.38
  N-acetyl-L-glutamate 5-semialdehyde + phosphate + NADP(+) = N-acetyl-L-glutamyl 5-phosphate + NADPH + H(+) [RHEA:21588]
  Location: Cytoplasm
  Function: Catalyzes the NADPH-dependent reduction of N-acetyl-5-glutamyl phosphate to yield N-acetyl-L-glutamate 5-semialdehyde.
  Evidence for the pathway: by sequence model
